Menaquinone biosynthesis in Shewanella loihica (strain ATCC BAA-1088 / PV-4)

Class: Quinol/quinone metabolism

Member: 2-succinyl-5-enolpyruvyl-6-hydroxy-3-cyclohexene-1-carboxylate synthase, gene menD (Shew_3599), UniProt A3QJ17, EC 2.2.1.9
  isochorismate + 2-oxoglutarate + H(+) = 5-enolpyruvoyl-6-hydroxy-2-succinyl-cyclohex-3-ene-1-carboxylate + CO2 [RHEA:25593]
  Cofactors: Mg(2+), Mn(2+), thiamine diphosphate
  Evidence for the pathway: by sequence model

Sub-pathway: menaquinol from 1,4-dihydroxy-2-naphthoate
Step 2 of 2: Ubiquinone/menaquinone biosynthesis C-methyltransferase UbiE, gene ubiE (Shew_3373), UniProt A3QIE1, EC 2.1.1.163, 2.1.1.201
  a 2-demethylmenaquinol + S-adenosyl-L-methionine = a menaquinol + S-adenosyl-L-homocysteine + H(+) [RHEA:42640]
  a 2-methoxy-6-(all-trans-polyprenyl)benzene-1,4-diol + S-adenosyl-L-methionine = a 5-methoxy-2-methyl-3-(all-trans-polyprenyl)benzene-1,4-diol + S-adenosyl-L-homocysteine + H(+) [RHEA:28286]
  Evidence for the pathway: by sequence model
